Relations of Homo sapiens PNN in Comparative Toxicogenomics Database, through Pathway Commons
Pathway Commons computed the links between genes from records about chemicals. Many just mean that two genes share a chemical or a treatment in the cited papers.

PNN has its expression controlled by NAT10 [PMID 35877022]; NOG [PMID 27188386]; PIK3CA [PMID 20453058].
PNN has its state changed by OGA.
PNN is affected by (-)-epigallocatechin 3-gallate [PMID 22079256]; 2,3,7,8-tetrachlorodibenzodioxine [PMID 20106945, 21632981, 22808131, 33387578]; 2-amino-14,16-dimethyloctadecan-3-ol [PMID 32044396]; Bisphenol B [PMID 34186270]; CGP 52608 [PMID 28238834]; FR900359 [PMID 37730182]; Zinc deficiency [PMID 18593933]; aflatoxin B1 [PMID 27153756]; all-trans-retinoic acid [PMID 15498508]; aristolochic acid A [PMID 33212167]; arsenite(3-) [PMID 22959463]; benzo[a]pyrene [PMID 19770486, 20106945, 21632981]; benzo[a]pyrene diol epoxide I [PMID 19150397, 20018196]; bisphenol A [PMID 29275510, 32145629, 32156529, 33221593, 35192832]; caffeine [PMID 35688186]; cisplatin [PMID 21858171]; cobalt dichloride [PMID 19376846]; copper(II) sulfate [PMID 19549813]; coumarin [PMID 35688186]; crocidolite asbestos [PMID 25351596, 29523930]; daidzein [PMID 16963248]; dorsomorphin [PMID 27188386]; enzyme inhibitor [PMID 23301498]; genistein [PMID 16963248]; glycitein [PMID 16963248].
PNN is affected by iron dichloride [PMID 35984750]; ivermectin [PMID 32959892]; leflunomide [PMID 28988120]; lipopolysaccharide [PMID 35953652]; menadione [PMID 20044591]; methylmercury chloride [PMID 28001369]; nickel dichloride [PMID 17312168]; paracetamol [PMID 26690555]; perfluorooctane-1-sulfonic acid [PMID 27153767, 37528559]; phenol [PMID 17547211]; piroxicam [PMID 21858171]; potassium chromate [PMID 22079256]; propofol [PMID 35953652]; resorcinol [PMID 22623647]; ribonucleotide; rotenone [PMID 29955902]; sevoflurane [PMID 35953652]; tamibarotene [PMID 15498508]; tanespimycin [PMID 19514085]; temozolomide [PMID 31758290]; valproic acid [PMID 19101580, 23179753, 25979313, 26272509, 27188386].
PNN is in a complex with RORA.